Organism: Candida tropicalis (strain ATCC MYA-3404 / T1) (Yeast)

Sub-pathway: L-methionine from S-methyl-5-thio-alpha-D-ribose 1-phosphate
Step 1 of 6: Methylthioribose-1-phosphate isomerase, gene MRI1, UniProt C5M614, EC 5.3.1.23
  5-(methylsulfanyl)-alpha-D-ribose 1-phosphate = 5-(methylsulfanyl)-D-ribulose 1-phosphate [RHEA:19989]
  Location: Cytoplasm. Nucleus
  Function: Catalyzes the interconversion of methylthioribose-1-phosphate (MTR-1-P) into methylthioribulose-1-phosphate (MTRu-1-P).
  Evidence for the pathway: by sequence model
Step 2 of 6: Methylthioribulose-1-phosphate dehydratase, gene MDE1, UniProt C5MHJ2, EC 4.2.1.109
  5-(methylsulfanyl)-D-ribulose 1-phosphate = 5-methylsulfanyl-2,3-dioxopentyl phosphate + H2O [RHEA:15549]
  Cofactors: Zn(2+)
  Location: Cytoplasm
  Evidence for the pathway: by sequence model
Step 3 of 6: Enolase-phosphatase E1, gene UTR4, UniProt C5M5Z6, EC 3.1.3.77
  5-methylsulfanyl-2,3-dioxopentyl phosphate + H2O = 1,2-dihydroxy-5-(methylsulfanyl)pent-1-en-3-one + phosphate [RHEA:21700]
  Cofactors: Mg(2+)
  Location: Cytoplasm. Nucleus
  Function: Bifunctional enzyme that catalyzes the enolization of 2,3-diketo-5-methylthiopentyl-1-phosphate (DK-MTP-1-P) into the intermediate 2-hydroxy-3-keto-5-methylthiopentenyl-1-phosphate (HK-MTPenyl-1-P), which is then dephosphorylated to form the acireductone 1,2-dihydroxy-3-keto-5-methylthiopentene (DHK-MTPene).
  Evidence for the pathway: by sequence model
Step 4 of 6: Enolase-phosphatase E1, gene UTR4, UniProt C5M5Z6, EC 3.1.3.77
  5-methylsulfanyl-2,3-dioxopentyl phosphate + H2O = 1,2-dihydroxy-5-(methylsulfanyl)pent-1-en-3-one + phosphate [RHEA:21700]
  Cofactors: Mg(2+)
  Location: Cytoplasm. Nucleus
  Evidence for the pathway: by sequence model

Pathway: L-methionine biosynthesis via salvage pathway (amino-acid biosynthesis) in Candida tropicalis (strain ATCC MYA-3404 / T1) (Yeast).
